MNXR143975: reaction in the MetaNetX namespace

Reaction: L-alanine (MNXM1105732) + malonyl-CoA (MNXM1106093) + L-asparagine (MNXM1107821) + a (2R)-2-hydroxymalonyl-[acp] (MNXM1562601) + an aminomalonyl-[L-seryl-carrier protein] (MNXM163302) + a holo acp domain within a [polyketide synthase] (MNXM3339) + L-Albizziine (MNXM724869) + O2 (MNXM735438) + L-serine (MNXM737787) + 8 NADPH (MNXM738702) + a fatty acid (MNXM739618) = 2 CO2 (MNXM13) + a holo-[L-seryl-carrier protein] (MNXM162919) + proto-zwittermicin A-L-alanyl-[PKS] (MNXM165090) + 8 NADP(+) (MNXM5) + CoA (MNXM727276) + a soluble [acyl-carrier protein] (MNXM740695) + 9 H2O (WATER)
Not balanced or not checked.
Compounds:
- L-alanine (MNXM1105732; chebi:57972), C3H7NO2, charge 0, SMILES C[C@H]([NH3+])C(=O)[O-]
- malonyl-CoA (MNXM1106093; chebi:57384), C24H33N7O19P3S, charge -5, SMILES CC(C)(COP(=O)([O-])OP(=O)([O-])OC[C@H]1O[C@@H](N2C=NC3=C2N=CN=C3N)[C@H](O)[C@@H]1OP(=O)([O-])[O-])[C@@H](O)C(=O)NCCC(=O)NCCSC(=O)CC(=O)[O-]
- L-asparagine (MNXM1107821; chebi:58048), C4H8N2O3, charge 0, SMILES NC(=O)C[C@H]([NH3+])C(=O)[O-]
- a (2R)-2-hydroxymalonyl-[acp] (MNXM1562601; metacycM:2-Hydroxymalonyl-ACP), C17H26N3O12PS*2, charge -2, SMILES [*]N[C@@H](COP(=O)([O-])OCC(C)(C)[C@@H](O)C(=O)NCCC(=O)NCCSC(=O)[C@H](O)C(=O)[O-])C([*])=O
- an aminomalonyl-[L-seryl-carrier protein] (MNXM163302; metacycM:Aminomalonyl-PCP), C17H28N4O11PS*2, charge -1, SMILES [*]N[C@@H](COP(=O)([O-])OCC(C)(C)[C@@H](O)C(=O)NCCC(=O)NCCSC(=O)[C@@H]([NH3+])C(=O)[O-])C([*])=O
- a holo acp domain within a [polyketide synthase] (MNXM3339; metacycM:Polyketide-ACP-Proteins), C14H25N3O8PS*2, charge -1, SMILES [*]N[C@@H](COP(=O)([O-])OCC(C)(C)[C@@H](O)C(=O)NCCC(=O)NCCS)C([*])=O
- L-Albizziine (MNXM724869; chebi:6173), C4H9N3O3, charge 0, SMILES NC(=O)NC[C@H](N)C(=O)O
- O2 (MNXM735438; chebi:15379), O2, charge 0, SMILES O=O
- L-serine (MNXM737787; chebi:33384), C3H7NO3, charge 0, SMILES [NH3+][C@@H](CO)C(=O)[O-]
- NADPH (MNXM738702; chebi:57783), C21H26N7O17P3, charge -4, SMILES NC(=O)C1=CN([C@@H]2O[C@H](COP(=O)([O-])OP(=O)([O-])OC[C@H]3O[C@@H](N4C=NC5=C4N=CN=C5N)[C@H](OP(=O)([O-])[O-])[C@@H]3O)[C@@H](O)[C@H]2O)C=CC1
- a fatty acid (MNXM739618; metacycM:Fatty-Acids), CO2*, charge -1, SMILES [*]C(=O)[O-]
- CO2 (MNXM13; chebi:16526), CO2, charge 0, SMILES O=C=O
- a holo-[L-seryl-carrier protein] (MNXM162919; metacycM:holo-Seryl-Carrier-Proteins), C14H25N3O8PS*2, charge -1, SMILES [*]N[C@@H](COP(=O)([O-])OCC(C)(C)[C@@H](O)C(=O)NCCC(=O)NCCS)C([*])=O
- proto-zwittermicin A-L-alanyl-[PKS] (MNXM165090; metacycM:CPD-18264), C36H63N11O20PS*3, charge 0, SMILES [*]CC(=O)N[C@@H](CC(N)=O)C(=O)N[C@H](CO)[C@@H](O)C[C@H](O)[C@H]([NH3+])[C@H](O)[C@@H](O)C(=O)N[C@@H](CNC(N)=O)C(=O)N[C@@H](C)C(=O)SCCNC(=O)CCNC(=O)[C@H](O)C(C)(C)COP(=O)([O-])OC[C@H](N[*])C([*])=O
- NADP(+) (MNXM5; chebi:58349), C21H25N7O17P3, charge -3, SMILES NC(=O)C1=CC=C[N+]([C@@H]2O[C@H](COP(=O)([O-])OP(=O)([O-])OC[C@H]3O[C@@H](N4C=NC5=C4N=CN=C5N)[C@H](OP(=O)([O-])[O-])[C@@H]3O)[C@@H](O)[C@H]2O)=C1
- CoA (MNXM727276; chebi:57287), C21H32N7O16P3S, charge -4, SMILES CC(C)(COP(=O)([O-])OP(=O)([O-])OC[C@H]1O[C@@H](N2C=NC3=C2N=CN=C3N)[C@H](O)[C@@H]1OP(=O)([O-])[O-])[C@@H](O)C(=O)NCCC(=O)NCCS
- a soluble [acyl-carrier protein] (MNXM740695; metacycM:ACP), C14H25N3O8PS*2, charge -1, SMILES [*]N[C@@H](COP(=O)([O-])OCC(C)(C)[C@@H](O)C(=O)NCCC(=O)NCCS)C([*])=O
- H2O (WATER; mnx:WATER), H2O, charge 0, SMILES [H]O[H]
EC numbers: 2.3.1

The same reaction in each source database:
- MetaCyc RXN-16919: a fatty acid + L-asparagine + L-serine + malonyl-CoA + an aminomalonyl-[L-seryl-carrier protein] + a (2R)-2-hydroxymalonyl-[acp] + beta-ureidoalanine + L-alanine + dioxygen + 8 NADPH + 12 H+ + a holo acp domain within a [polyketide synthase] => proto-zwittermicin A-L-alanyl-[PKS] + 2 CO2 + 8 NADP+ + 9 H2O + a holo-[L-seryl-carrier protein] + a soluble [acyl-carrier protein] + coenzyme A
